Reaction: Mitochindrial Hydroxide [side 1] + phosphate [side 2] = phosphate [side 1] + H2O [side 2]
Not balanced or not checked. Transport between compartments.
Compounds:
- Mitochindrial Hydroxide (MNXM531953; seedM:cpd30000)
- phosphate (MNXM9; chebi:43474), HO4P, charge -2, SMILES [H]OP(=O)([O-])[O-]
- H2O (WATER; mnx:WATER), H2O, charge 0, SMILES [H]O[H]

The same reaction in each source database:
- ModelSEED: Phosphate [inside] + Mitochindrial Hydroxide [outside] = H2O [inside] + Phosphate [outside]

Names: JM_Cre_592

Source identifiers: ModelSEED rxn34099
MetaNetX MNXR180553
